Organism: Homo sapiens
EC: 2.3.1.85; 2.3.1.38; 2.3.1.39; 2.3.1.41; 1.1.1.100; 4.2.1.59; 1.3.1.39; 3.1.2.14

Function
Fatty acid synthetase catalyzes the formation of long-chain fatty acids from acetyl-CoA, malonyl-CoA and NADPH. This multifunctional protein has 7 catalytic activities and an acyl carrier protein.

Reactions catalysed
But-2-enoic acid => Butyric acid
trans-Hex-2-enoic acid => Caproic acid
trans-2-Octenoic acid => Caprylic acid
trans-Dec-2-enoic acid => Capric acid
trans-Dodec-2-enoic acid => Dodecanoic acid
trans-Tetra-dec-2-enoic acid => Myristic acid
Trans-Hexa-dec-2-enoic acid => Palmitic acid

Enzyme or complex: Fatty acid synthase. Enoyl Reductase Domain (Fatty acid synthase, FASN, UniProt P49327)